MNXR190824: carbon monoxide dehydrogenase / acetyl-CoA synthase

Reaction: acetyl-CoA + 5,6,7,8-tetrahydrosarcinapterin + 2 Ferredoxin (oxidized) 2[4Fe-4S] + H2O = CO2 + 5-methyltetrahydrosarcinapterin + CoA + 2 Ferredoxin (reduced) 2[4Fe-4S]
Not balanced or not checked.
Compounds:
- acetyl-CoA (MNXM1104266; chebi:57288), C23H34N7O17P3S, charge -4, SMILES CC(=O)SCCNC(=O)CCNC(=O)[C@H](O)C(C)(C)COP(=O)([O-])OP(=O)([O-])OC[C@H]1O[C@@H](N2C=NC3=C2N=CN=C3N)[C@H](O)[C@@H]1OP(=O)([O-])[O-]
- 5,6,7,8-tetrahydrosarcinapterin (MNXM1462; chebi:59924), C35H48N7O19P, charge -4, SMILES C[C@@H]1NC2=C(N[C@H]1[C@@H](C)NC1=CC=C(C[C@H](O)[C@H](O)[C@H](O)CO[C@H]3O[C@H](COP(=O)([O-])O[C@@H](CCC(=O)[O-])C(=O)N[C@@H](CCC(=O)[O-])C(=O)[O-])[C@@H](O)[C@H]3O)C=C1)C(=O)NC(N)=N2
- Ferredoxin (oxidized) 2[4Fe-4S] (MNXM96997; biggM:fdox)
- H2O (WATER; mnx:WATER), H2O, charge 0, SMILES [H]O[H]
- CO2 (MNXM13; chebi:16526), CO2, charge 0, SMILES O=C=O
- 5-methyltetrahydrosarcinapterin (MNXM38238; chebi:64267), C36H50N7O19P, charge -4, SMILES C[C@@H]1NC2=C(C(=O)NC(N)=N2)N(C)[C@H]1[C@@H](C)NC1=CC=C(C[C@H](O)[C@H](O)[C@H](O)CO[C@H]2O[C@H](COP(=O)([O-])O[C@@H](CCC(=O)[O-])C(=O)N[C@@H](CCC(=O)[O-])C(=O)[O-])[C@@H](O)[C@H]2O)C=C1
- CoA (MNXM727276; chebi:57287), C21H32N7O16P3S, charge -4, SMILES CC(C)(COP(=O)([O-])OP(=O)([O-])OC[C@H]1O[C@@H](N2C=NC3=C2N=CN=C3N)[C@H](O)[C@@H]1OP(=O)([O-])[O-])[C@@H](O)C(=O)NCCC(=O)NCCS
- Ferredoxin (reduced) 2[4Fe-4S] (MNXM96998; biggM:fdred)

The same reaction in each source database:
- BiGG CODHr: CO2 CO2 + Coenzyme A + 2 H+ + 2 Ferredoxin (reduced) 2[4Fe-4S] + N5-methyl-tetrahydrosarcinapterin = Acetyl-CoA + H2O H2O + 2 Ferredoxin (oxidized) 2[4Fe-4S] + Tetrahydrosarcinapterin
- ModelSEED rxn10478 (carbon monoxide dehydrogenase / acetyl-CoA synthase; CODHr): H2O + Acetyl-CoA + 2 ferredoxin (oxidized) 2[4Fe-4S] + tetrahydrosarcinapterin = CoA + CO2 + 2 H+ + 2 ferredoxin (reduced) 2[4Fe-4S] + N5-methyl-tetrahydrosarcinapterin
